Pathway figure: Schematic presentation of the metabolic pathway leading to Beta-carotene formation and major downstream products
Paper: A bulk segregant transcriptome analysis reveals metabolic and cellular processes associated with Orange allelic variation and fruit β-carotene accumulation in melon fruit. Noam Chayut, et al. BMC Plant Biol. 2015;15:274. PMC4640158, F1

Caption: Schematic presentation of the metabolic pathway leading to β-carotene formation and major downstream products. Enzymes are aligned with arrows. The three upstream enzymes belonging to the methylerthritol-4-phosphate (MEP) pathway are: deoxy-d-xylulose 5-phosphate (DXP) synthase (DXS), DXP reductoisomerase (DXR) and geranylgeranyl diphosphate synthase (GGPPS). The carotenogenesis enzymes are: phytoene synthase (PSY); phytoene desaturase (PDS); ζ-carotene isomerase (Z-ISO); ζ-carotene desaturase (ZDS); carotene isomerase (CRTISO). lycopene ɛ-cyclase (ε-LCY); lycopene β-cyclase (β-LCY); β-carotene hydroxylase (β-OHase) carotenoid cleavage dioxygenases (CCDs); 9-cis-epoxycarotenoid dioxygenases (NCEDs); Enzyme names and abbreviations are after []
